Figure 8.NFKB dependent inhibitory feedback at the receptor level
PMC8286839

Possible Homo sapiens genes, matched automatically to the figure's text: TLR4, CD14, IK
